Ethylmorphine Action Pathway (SMP0000681, PW000658)

Organism: Homo sapiens
Category: Metabolite Pathway / Drug Action

Description
Ethylmorphine (also known as codethyline and dionine) is an opioid analgesic. Ethylmorphine can be metabolized to form morphine by cytochrome P450 2D6 (CYP2D6). Morphine can bind the mu-type opioid receptor on central nervous system (CNS) to reduce the pain. Morphine can also bind and inhibit gamma-Aminobutyric acid (GABA) inhibitory interneurons. These interneurons can inhibit the descending pain inhibition pathway; therefore, without the interneurons, pain modulation will go downstream.

Proteins
Sodium/potassium-transporting ATPase subunit alpha-3 (ATP1A3, P13637); Alpha-1A adrenergic receptor (ADRA1A, P35348); Glutamate [NMDA] receptor subunit 3A (GRIN3A, Q8TCU5); Sodium channel subunit beta-1 (SCN1B, Q07699); ATPase, (Na+)/K+ transporting, beta 4 polypeptide (B7ZKV8); Beta-endorphin (POMC, P01203); Sodium channel protein type 10 subunit alpha (SCN10A, Q9Y5Y9); Sodium/potassium-transporting ATPase subunit gamma (FXYD2, P54710); Sodium/potassium-transporting ATPase subunit beta-3 (ATP1B3, P54709); Sodium-dependent noradrenaline transporter (SLC6A2, P23975); Neuroendocrine convertase 2 (PCSK2, P16519); Neuronal acetylcholine receptor subunit alpha-4 (CHRNA4, P43681); Pro-opiomelanocortin (POMC, P01189); D(1A) dopamine receptor (DRD1, P21728); Neuronal acetylcholine receptor subunit beta-2 (CHRNB2, P17787); Sodium-dependent serotonin transporter (SLC6A4, P31645); Sodium/potassium-transporting ATPase subunit beta-1 (ATP1B1, P05026); Sodium/potassium-transporting ATPase subunit beta-2 (ATP1B2, P14415); Sodium/potassium-transporting ATPase subunit alpha-4 (ATP1A4, Q13733); Sodium/potassium-transporting ATPase subunit alpha-1 (ATP1A1, P05023); Voltage-dependent calcium channel subunit alpha-2/delta-2 (CACNA2D2, Q9NY47); Sodium-dependent dopamine transporter (SLC6A3, Q01959); Voltage-dependent P/Q-type calcium channel subunit alpha-1A (CACNA1A, O00555); Mu-type opioid receptor (OPRM1, P35372); Glutamate [NMDA] receptor subunit zeta-1 (GRIN1, Q05586); 5-hydroxytryptamine receptor 1A (HTR1A, P08908); Voltage-dependent L-type calcium channel subunit beta-1 (CACNB1, Q02641); Kv channel-interacting protein 2 (KCNIP2, Q9NS61); Glutamate [NMDA] receptor subunit epsilon-1 (GRIN2A, Q12879); Potassium voltage-gated channel subfamily D member 2 (KCND2, Q9NZV8); Sodium/potassium-transporting ATPase subunit alpha-2 (ATP1A2, P50993)

Metabolites
Adenosine diphosphate; Adenosine triphosphate; Calcium; Dopamine; Ethylmorphine; Norepinephrine; Phosphate; Potassium; Serotonin; Sodium; Water

Reactions
1. Transport: Potassium [Cytoplasm] => Potassium [Extracellular Space]; transporter: Nicotinic Acetylcholine Receptor (CHRNB2, CHRNA4), Voltage Gated Potassium Channel (KCND2, KCNIP2)
2. Transport: Sodium [Extracellular Space] => Sodium [Cytoplasm]; transporter: Sodium channel (SCN10A, SCN1B), Nicotinic Acetylcholine Receptor (CHRNB2, CHRNA4)
3. Transport: Calcium [Extracellular Space] => Calcium [Cytoplasm]; transporter: L type Calcium channel (CACNA2D2, CACNB1, CACNA1A), Nicotinic Acetylcholine Receptor (CHRNB2, CHRNA4), Glutamate receptor ionotropic (GRIN3A, GRIN2A, GRIN1)
4. Transport: Norepinephrine => Norepinephrine [Extracellular Space]
5. Transport: Sodium [Extracellular Space] + Norepinephrine [Extracellular Space] => Norepinephrine + Sodium; transporter: Sodium-dependent noradrenaline transporter (SLC6A2)
6. Transport: Serotonin => Serotonin [Extracellular Space]
7. Transport: Sodium [Extracellular Space] + Serotonin [Extracellular Space] => Serotonin + Sodium; transporter: Sodium-dependent serotonin transporter (SLC6A4)
8. Transport: Sodium [Extracellular Space] + Dopamine [Extracellular Space] => Dopamine + Sodium; transporter: Sodium-dependent dopamine transporter (SLC6A3)
9. Transport: Dopamine => Dopamine [Extracellular Space]
10. Adenosine triphosphate [Neuron, Cytoplasm] + Water [Neuron, Cytoplasm] + 3 Sodium [Neuron, Cytoplasm] + 2 Potassium [Neuron, Extracellular Space] => Adenosine diphosphate [Neuron, Cytoplasm] + Phosphate [Neuron, Cytoplasm] + 3 Sodium [Neuron, Extracellular Space] + 2 Potassium [Neuron, Cytoplasm]; enzyme: Sodium/potassium ATPase (ATP1A3, ATP1A2, FXYD2, ATP1B3, ATP1A4, ATP1B2, ATP1B1, ATP1A1) in Cell Membrane; EC 3.6.3.9
11. Pro-opiomelanocortin (POMC) => Beta-endorphin (POMC); enzyme: Neuroendocrine convertase 2 (PCSK2); EC 3.4.21.94
12. Transport: Beta-endorphin (POMC) => Beta-endorphin (POMC) [Extracellular Space]

Regulation
Activation (+): Norepinephrine activation of Alpha-1A adrenergic receptor; Alpha-1A adrenergic receptor (ADRA1A) [Cell Membrane]; Norepinephrine [Extracellular Space]
Activation (+): Dopamine activation of dopamine receptor; Dopamine [Extracellular Space]; D(1A) dopamine receptor (DRD1) [Cell Membrane]
Activation (+): Beta-Endorphin activation of Mu-Type Receptor; Beta-endorphin (POMC) [Extracellular Space]; Mu-type opioid receptor (OPRM1) [Cell Membrane]
Activation (+): Serotonin activate of 5-hydroxytryptamine receptor 1A; 5-hydroxytryptamine receptor 1A (HTR1A) [Cell Membrane]; Serotonin [Extracellular Space]
Activation (+): Ethylmorphine; Ethylmorphine activation of Mu-type opioid receptor; Mu-type opioid receptor (OPRM1)

Linked pathways
Ethylmorphine activation of Mu-type opioid receptor; Beta-Endorphin activation of Mu-Type Receptor; Serotonin activate of 5-hydroxytryptamine receptor 1A; Norepinephrine activation of Alpha-1A adrenergic receptor; Dopamine activation of dopamine receptor

References
PMID 2841104, PMID 7905839, PMID 7957926, PMID 7891175, PMID 11176968, PMID 10049321, PMID 8898206, PMID 1385409, PMID 1309651, PMID 7916667, PMID 9880589, PMID 10766861, PMID 10762351, PMID 9839820, PMID 16641997, PMID 21248752, PMID 7851891, PMID 19710327